Organism: Crocosphaera subtropica (strain ATCC 51142 / BH68) (Cyanothece sp. (strain ATCC 51142))

Member: Acyl carrier protein, gene acpP (cce_4117), UniProt B1WRM4
  Location: Cytoplasm
  Function: Carrier of the growing fatty acid chain in fatty acid biosynthesis.
  Evidence for the pathway: by sequence model

Pathway: fatty acid biosynthesis (lipid metabolism) in Crocosphaera subtropica (strain ATCC 51142 / BH68) (Cyanothece sp. (strain ATCC 51142)).
